zinc/manganese transport system substrate-binding protein
KEGG ortholog K02077
Symbol: ABC.ZM.S

Functional classification:
* KEGG Orthology (KO) > Brite Hierarchies > Protein families: signaling and cellular processes > Transporters
* Transporters > ABC transporters, prokaryotic type > Metallic cation, iron-siderophore and vitamin B12 transporters > Putative zinc/manganese transporter

Genes in model organisms:
* Mycobacterium tuberculosis H37Rv: Rv2059

Cross-references:
* COG: COG0803 COG3443
* TC: 3.A.1.15
